Complex: Slam-SAP complex
Species: Mus musculus
Database: CORUM
Description: The authors showed that SLAM was constitutively associated with SAP in thymocytes. The authors deduced that SLAM engagement is capable of triggering a protein tyrosine phosphorylation signal in T cells, and that this signal is strictly dependent on the presence of SAP. SLAM-SAP signaling was able to selectively inhibit IFN-gamma production by activated BI-141 T cells.
Functions: signaling; immunoglobulin mediated immune response; cytokine activity
Disease: Sh2d1a is involved in X-linked lymphoproliferative syndrome (XLP).
Purification: anti bait coimmunoprecipitation
Reference: PMID 11477403

Subunits (2):
- Sh2d1a (SH2 domain containing 1A): SH2 domain-containing protein 1A
- Slamf1 (signaling lymphocytic activation molecule family member 1): Signaling lymphocytic activation molecule
